New roles for FIH in the regulation of the HIF response
Hypoxia-inducible factor (HIF) network: insights from mathematical models. Miguel AS Cavadas, et al. Cell Commun Signal. 2013;11:42-42. PMC3686674, Figure 5

New roles for FIH in the regulation of the HIF response. (A) The HIF-α protein contains two independent transcriptional activation domain (N-TAD and C-TAD), the N-TAD overlaps with the CODDD. PHD enzymes hydroxylate the prolyl residue present in the N-TAD, while FIH hydroxylates the asparaginyl residue in the C-TAD. In high oxygen concentration, both PHD and FIH are active, resulting in no HIF-regulated genes activated. As the oxygen tension decreases, PHD is inactivated, resulting in expression of N-TAD-sensitive genes. In strong hypoxia, both PHD and FIH are inactivated, resulting in expression of N-TAD and C-TAD-sensitive genes []. (B) FIH can hydroxylate either ARD or HIF-α proteins. Sequestration of FIH by ARD inhibits HIF asparaginyl hydroxylation []. (C) HIF-α can be degraded via either PHD-dependent or -independent pathways. FIH hydroxylation of HIF is proposed to protect HIF degradation via the PHD-independent pathway [].

Automatic matches of the figure's words to Homo sapiens gene names (unchecked): ADI1, EPAS1, HIF1A, HIF3A
